RHEA:67448: (2R)-2-hydroxyoctadecanoyl-CoA = heptadecanal + formyl-CoA

Left side:
- (2R)-2-hydroxyoctadecanoyl-CoA [(2R)-2-hydroxyoctadecanoyl-CoA(4−)]: CHEBI:171666; formula C39H66N7O18P3S, charge -4; SMILES CCCCCCCCCCCCCCCC[C@@H](O)C(=O)SCCNC(=O)CCNC(=O)[C@H](O)C(C)(C)COP(=O)([O-])OP(=O)([O-])OC[C@H]1O[C@@H](n2cnc3c(N)ncnc32)[C@H](O)[C@@H]1OP(=O)([O-])[O-]
Right side:
- heptadecanal: CHEBI:138631; formula C17H34O, charge 0; SMILES CCCCCCCCCCCCCCCCC=O
- formyl-CoA [formyl-CoA(4−)]: CHEBI:57376; formula C22H32N7O17P3S, charge -4; SMILES CC(C)(COP(=O)([O-])OP(=O)([O-])OC[C@H]1O[C@@H](n2cnc3c(N)ncnc32)[C@H](O)[C@@H]1OP(=O)([O-])[O-])[C@@H](O)C(=O)NCCC(=O)NCCSC=O
Reaction SMILES (left to right): CCCCCCCCCCCCCCCC[C@@H](O)C(=O)SCCNC(=O)CCNC(=O)[C@H](O)C(C)(C)COP(=O)([O-])OP(=O)([O-])OC[C@H]1O[C@@H](N2C=NC3=C2N=CN=C3N)[C@H](O)[C@@H]1OP(=O)([O-])[O-]>>[H]C(=O)CCCCCCCCCCCCCCCC.[H]C(=O)SCCNC(=O)CCNC(=O)[C@H](O)C(C)(C)COP(=O)([O-])OP(=O)([O-])OC[C@H]1O[C@@H](N2C=NC3=C2N=CN=C3N)[C@H](O)[C@@H]1OP(=O)([O-])[O-]
Status: approved, chemically balanced.
Gene Ontology function: GO:0106359 2-hydroxyacyl-CoA lyase activity
Specific form of: an (R)-2-hydroxy-long-chain-fatty acyl-CoA = a long-chain fatty aldehyde + formyl-CoA (RHEA:67444)

Literature: PMID:17956236, PMID:15644336
